RHEA:25976: (+)-epi-isozizaene + 2 reduced [2Fe-2S]-[ferredoxin] + O2 + 2 H(+) = (5S)-albaflavenol + 2 oxidized [2Fe-2S]-[ferredoxin] + H2O

Left side:
- (+)-epi-isozizaene: CHEBI:51458; formula C15H24, charge 0; SMILES CC1=C2CC[C@H](C)[C@]23CC[C@@H](C3)C1(C)C
- O2 [dioxygen]: CHEBI:15379; formula O2, charge 0; SMILES O=O
- 2 x reduced [2Fe-2S]-[ferredoxin]: GENERIC:10001; reactive part [2Fe-2S](1+) (CHEBI:33738)
- 2 x H(+) [hydron]: CHEBI:15378; formula H, charge 1; SMILES [H+]
Right side:
- (5S)-albaflavenol: CHEBI:51480; formula C15H24O, charge 0; SMILES CC1=C2[C@@H](O)C[C@H](C)[C@]23CC[C@@H](C3)C1(C)C
- H2O [water]: CHEBI:15377; formula H2O, charge 0; SMILES O
- 2 x oxidized [2Fe-2S]-[ferredoxin]: GENERIC:10000; reactive part [2Fe-2S](2+) (CHEBI:33737)
Reaction SMILES (left to right): [H][C@]12CC[C@]3(C1)/C(=C(/C)C2(C)C)CC[C@@H]3C.S1[Fe]S[Fe+]1.S1[Fe]S[Fe+]1.O=O.[H+].[H+]>>[H][C@]12CC[C@]3(C1)/C(=C(/C)C2(C)C)[C@@H](O)C[C@@H]3C.S1[Fe+]S[Fe+]1.S1[Fe+]S[Fe+]1.[H]O[H]
Status: approved, chemically balanced.
Cross-references: MetaCyc RXN-9350; KEGG R08851
Comment: RHEA:25976 part of RHEA:32439 (case 1).

Enzymes curated in Swiss-Prot (1 proteins, 1 organisms):
- Streptomyces coelicolor (strain ATCC BAA-471 / A3(2) / M145): SCO5223, Bifunctional albaflavenone monooxygenase/terpene synthase (Q9K498; physiological direction left-to-right; experimental; PMID:18234666)

Literature: PMID:18234666
